A KEGG ortholog group

[Functional classification]
  KEGG Orthology (KO) > Not Included in Pathway or Brite > Unclassified: genetic information processing > Viral proteins

The ortholog described above: Kyanoviridae Nol-like carbamoyltransferase
KEGG ortholog K26690
